Sorting nexins and ubiquitin coordinate the three distinct but interconnected protein proteolysis pathways
Sorting Nexins in Protein Homeostasis. Sara E. Hanley, et al. Cells. 2021 Jan;10(1):17. PMC7823608, F1

Sorting nexins and ubiquitin coordinate the three distinct but interconnected protein proteolysis pathways. In the endo-lysosomal pathway, membrane proteins are sorted at the early endosome. Cargos destined for lysosomal degradation are marked by ubiquitination and internalized using endosomal sorting complexes required for transport pathways (ES). Cargos destined for recycling are retrieved either by the retromer or retrieval complex (R & R) coupled with various subclasses of sorting nexins (SNX- see text for details). In the autophagy-lysosome pathway (ALP) cargos are sequestered to the vacuole by double-membraned vesicles called autophagosomes by selective or non-selective mechanisms. Selective pathways in yeast are mediated by SNX-Bar heterodimers. In mammalian cells, the recognition of selective autophagy cargos is dependent upon ubiquitination (Ub). The ubiquitin-proteasomal system (UPS) targets short-lived regulatory proteins that are selectively targeted and degraded. TGN- trans-Golgi network, SNX-sorting nexin. In cells, the TGN and nucleus are in close proximity, whereas here they are drawn apart for clarity.
